NADP synthesis

Organism: Cryptosporidium parvum Iowa II
Source: Library of Apicomplexan Metabolic Pathways (LAMP)

Nicotinic acid (anionic form: nicotinate) is also known as niacin or vitamin B3. Nicotinamide is the amide derivative of nicotinic acid. Nicotinate and nicotinamide are essential for organisms as the precursors for generation of coenzymes, NAD+ and NADP+, which are essential for redox reactions and carry electrons from one reaction to another. They therefore exist in oxidised (NAD(P)+) and reduced (NAD(P)H) forms. These coenzymes are crucial for many metabolic pathways including glycolysis, TCA cycle, pentose phosphate cycle, fatty acid biosynthesis and metabolism pathways and many others. The apicomplexans such as Plasmodium falciparum and Toxoplasma gondii cannot synthesise nicotinate and nicotinamide de novo, but, they can salvage it from host or extracellular medium. These organisms can incorporate salvaged vitamin B3 derivatives to synthesise NAD+ and NADP+. In contrast, Cryptosporidium species do not possess the genes for the enzymes catalysing synthesis of NAD+ from nicotinate and nicotinamide. They possess NAD+ kinase and pyridine nucleotide transhydrogenase enzymes suggesting that they salvage NAD+ from host and convert them to NADP+.

Enzymes:
- NAD(P) transhydrogenase; EC Number: 1.6.1.2; Gene id: cgd1_990
- NAD(P) transhydrogenase; EC Number: 1.6.1.2; Gene id: cgd8_2330
- NAD+ kinase; EC Number: 2.7.1.23; Gene id: cgd8_1970
